# hsa-miR-325

Organism: Homo sapiens
Source: miRTarBase
Content: experimentally tested microRNA to target interactions; genes are those of the organism named

Repressed targets with strong evidence (1):
- TRIM14 (tripartite motif containing 14): Luciferase reporter assay, Western blotting, qRT-PCR (site UGCCUGUAAUCCCAGCUACUAGG); PMID 34054957

Weak evidence from HITS-CLIP, PMID 23313552 (1):
DNAJB9

Weak evidence from HITS-CLIP, PMID 23824327 (14):
- CAPZA2 (capping actin protein of muscle Z-line subunit alpha 2)
- CDT1 (chromatin licensing and DNA replication factor 1)
- FBXO21 (F-box protein 21)
- FIG4 (FIG4 phosphoinositide 5-phosphatase)
- GPC4 (glypican 4)
- LAX1 (lymphocyte transmembrane adaptor 1)
- PHAX (phosphorylated adaptor for RNA export)
- PRPF38A (pre-mRNA processing factor 38A)
- RBMS1 (RNA binding motif single stranded interacting protein 1)
- RPL37 (ribosomal protein L37)
- RSL1D1 (ribosomal L1 domain containing 1)
- SF3B1 (splicing factor 3b subunit 1)
- TMCO1 (transmembrane and coiled-coil domains 1)
- ZNF573 (zinc finger protein 573)

Weak evidence from HITS-CLIP, PMID 27418678 (1):
- OSTF1 (osteoclast stimulating factor 1)

Weak evidence from PAR-CLIP, PMID 20371350 (2):
- LZIC (leucine zipper and CTNNBIP1 domain containing)
- NPNT (nephronectin)

Weak evidence from PAR-CLIP, PMID 21572407 (6):
ARSJ, CBX4, RAB10, TARBP2, TRIM33, ZNF460

Weak evidence from PAR-CLIP, PMID 22100165 (1):
AGO1

Weak evidence from PAR-CLIP, PMID 22291592 (1):
AKR1B10

Weak evidence from PAR-CLIP, PMID 23446348 (1):
MMP16

Weak evidence from PAR-CLIP, PMID 23592263 (2):
ABT1, SINHCAF

Weak evidence from PAR-CLIP, PMID 24398324 (1):
- CREBBP (CREB binding lysine acetyltransferase)

Weak evidence from PAR-CLIP, PMID 26701625 (1):
KLHL8

Weak evidence from PAR-CLIP, PMID 27292025 (1):
PF4
